Caption: The relevant part of a specific KEGG pathway is shown with genes displayed as rectangles and metabolites displayed as circles. KEGG compound name for each metabolite is labeled beside the circle. Standard gene names are labeled inside the rectangle. For enzyme complexes, the gene name for the major component is shown followed with an ellipsis. The directions of irreversible enzymatic reactions are shown by the arrows. Reversible reactions are connected by straight lines. DEGs and SPMs are highlighted in blue (gpa2) and red (asc1). Shared DEGs and SPMs are colored half blue and half red. A) as compared with asc1, gpa2 affected more components in pentose phosphate pathway (functional category: carbohydrate); B) as compared with gpa2, asc1 affected more components in tryptophan metabolism (functional category: amino acid).
Paper: Multi-omics analysis of glucose-mediated signaling by a moonlighting Gβ protein Asc1/RACK1. Shuang Li, et al. PLoS Genet. 2021 Jul;17(7):e1009640. PMC8282090, F4
Pathway figure: KEGG pathways regulated by GPA2 or ASC1 as determined by concentration analysis
